C2CD3: pathway-derived functional interactions
Reactome functional interaction network. Organism: Homo sapiens.

- C2CD3 acts on [catalysis] RAB8A.
- C2CD3 is acted on by [activation] SEPTIN2.
- C2CD3 is functionally linked, without direction, to [same complex, shared input] ACTR1A, AHI1, AKAP9, ALMS1, B9D1, B9D2, CC2D2A, CCP110, CDK1, CDK5RAP2, CEP131, CEP135, CEP152, CEP162, CEP164, CEP192, CEP250, CEP290, CEP41, CEP43, CEP57, CEP63, CEP70, CEP72, CEP76, CEP78, CEP83, CEP89, CEP97, CETN2, CKAP5, CLASP1, CNTRL, CPAP, CSNK1D, CSNK1E, DCTN1, DCTN2, DCTN3, DYNC1H1, DYNC1I2, DYNLL1, FBF1, HAUS1, HAUS2, HAUS3, HAUS4, HAUS5, HAUS6, HAUS7, HAUS8, HSP90AA1, IQCB1, KIF24, MAPRE1, MARK4, MKS1, NDE1, NEDD1, NEK2, NINL, NPHP1, NPHP4, ODF2, OFD1, PAFAH1B1, PCM1, PCNT, PLK1, PLK4, PPP2R1A, PRKACA, PRKAR2B, RAB11A, RAB3IP, RPGRIP1L, SCLT1, SDCCAG8, SFI1, SSNA1, TCTN1, TCTN2, TCTN3, TMEM216, TMEM67, TTBK2, TUBA1A, TUBA4A, TUBB, TUBB4A, TUBB4B, TUBG1, YWHAE, YWHAG.